Pathway figure: 25-Hydroxycholesterol is involved in the pathogenesis of amyotrophic lateral sclerosis
Paper: 25-Hydroxycholesterol is involved in the pathogenesis of amyotrophic lateral sclerosis. Sung-Min Kim, et al. Oncotarget. 2017 Feb 14;8(7):11855-11867. PMC5355309, F10
Text mining of the figure suggests these Homo sapiens genes: TLR4, GSK3B, CH25H

Caption: Abbreviations: CH25H = cholesterol 25-hydroxylase, GSK-3β = glycogen synthesis kinase–3β, IFN = interferon, LXR = liver X receptor, PARP = poly (ADP-ribose) polymerase, PAR-4 = Prostate Apoptosis Response 4, SREBP = sterol regulatory element-binding protein, TLR4 = Toll-like receptor-4.
